# Tbx1 (T-box 1)

Organism: Mus musculus
Source: TRRUST v2
Content: regulatory links found by sentence-based text mining and checked by hand

Activated targets (2):
- Fgf8 (fibroblast growth factor 8): PMID 20214979
- Flt4 (FMS-like tyrosine kinase 4): PMID 23945394

Repressed targets (4):
- C1qbp (complement component 1, q subcomponent binding protein): PMID 22982415
- Mef2c (myocyte enhancer factor 2C): PMID 22367967
- Ripply3 (ripply transcriptional repressor 3): PMID 21177346
- Ywhae (tyrosine 3-monooxygenase/tryptophan 5-monooxygenase activation protein, epsilon polypeptide): PMID 22982415

Targets reported both ways (1):
- Pitx2 (paired-like homeodomain transcription factor 2): PMID 16556915, 20816801

Targets, direction not stated (1):
- Fgf10 (fibroblast growth factor 10): PMID 15175244, 23093675
